# Enasidenib
KEGG drug group DG02837

[Class]
Antineoplastic
DG03328  Isocitrate dehydrogenase inhibitor

[Members]
D10901  Enasidenib (USAN/INN)
D11044  Enasidenib mesylate (USAN)  <US>

[Comment]
ATC code: L01XM01
